Technetium Immobilization: biotransformation pathway (enviPath, EAWAG-BBD)

Technitium-99, a fission product of uranium, is formed during nuclear reactions and has been released into the environment during weapon testing and the disposal of low- and intermediate-level wastes. As a result, 99Tc has been found in ground water at the sites where nuclear wastes have been reprocessed or stored and it remains a significant contaminant in effluents from nuclear fuel reprocessing plants. More information on this element can be found at the Web Elements Tc page. The dissimilatory Fe(III)-reducing bacterium, Geobacter sulfurreducens, reduces and precipitates Tc(VII) by two mechanisms. Washed cell suspensions of G. sulfurreducens couple the oxidation of hydrogen to enzymatic reduction of Tc(VII) to Tc(IV), leading to the precipitation of TcO2. This bacterium can also reduce Tc(VII) to Tc(IV) abiotically via an indirect, Fe(II)-mediated mechanism. Acetate supports the reduction of Fe(III), and the Fe(II) formed is able to transfer electrons abiotically to Tc(VII). This reaction is enhanced by the addition of low concentrations of the electron shuttle anthranquinone-2,6-disulfonate (AQDS) ([http://www.ncbi.nlm.nih.gov/pubmed/10966385|Lloyd et al., 2000]).